Ascorbate and aldarate metabolism in Pseudomonas aeruginosa UCBPP-PA14
Subsystem of Pseudomonas aeruginosa UCBPP-PA14 (BioModels MODEL2106110001), a genome-scale metabolic model of Pseudomonas aeruginosa UCBPP-PA14. It holds 1 reaction and 4 genes.

- 2 H2O + NAD + Glucurone <=> NADH + 3 H+ + D-Glucarate in the cytosol. Aldehyde dehydrogenase  D Glucuronolactone  NADH (EC 1.2.1.3), encoded by exaC [PA14_38840] or aldH [PA14_70140] or pcd [PA14_51050] or pchA [PA14_64740]. *JAB 06/25/14 - correct cofactor usage, removed PA4022 (specific hydrazone dehydrogenase with paper), added PA4899 (possibly slightly less specific than PA4022) - poorly justified KEGG reaction, may be worth removing; JAB 01/16/14 - generic aldehyde dehydrogenases // Burk: Added based on KEGG map

Genes: exaC, aldH, pcd, pchA